Caption: Retrosynthetic map for the production of paclitaxel (taxol) in yeast. Compounds in gray are endogenous to the chassis organism (S. cerevisiae); enzymatic reactions are represented as circles; 10-deactyl-2-debenzoylbaccatin III appears as a branching compound; the target compound is at the bottom of the plot.
Paper: A retrosynthetic biology approach to metabolic pathway design for therapeutic production. Pablo Carbonell, et al. BMC Syst Biol. 2011;5:122-122. PMC3163555, F7
Pathway figure: Retrosynthetic map for the production of paclitaxel (taxol) in yeast
